Gusb, Lif, Lifr mouse PMID:19375967
Organism: Mus musculus
Type: Gene Ontology causal activity model

Steps, upstream to downstream:
1. activity of Gusb [mutant phenotype: PMID 19375967]
   is causally upstream of or within step 2 (glycosaminoglycan metabolic process) [mutant phenotype: PMID 19375967]
2. glycosaminoglycan metabolic process
   occurs in: growth plate cartilage chondrocyte [PMID 19375967]
3. activity of Gusb [mutant phenotype: PMID 19375967]
   is causally upstream of or within bone growth [mutant phenotype: PMID 19375967]
4. activity of Gusb [mutant phenotype: PMID 19375967]
   is causally upstream of or within step 5 (homeostasis of number of cells) [mutant phenotype: PMID 19375967]
5. homeostasis of number of cells
   occurs in: growth plate cartilage chondrocyte [PMID 19375967]
6. activity of Gusb [mutant phenotype: PMID 19375967]
   is causally upstream of or within chondrocyte proliferation [mutant phenotype: PMID 19375967]
7. activity of Gusb [mutant phenotype: PMID 19375967]
   is causally upstream of or within step 8 (regulation of tyrosine phosphorylation of STAT protein) [mutant phenotype: PMID 19375967]
8. regulation of tyrosine phosphorylation of STAT protein
   occurs in: growth plate cartilage chondrocyte [PMID 19375967]
9. activity of Gusb [mutant phenotype: PMID 19375967]
   is causally upstream of or within step 10 (gene expression) [mutant phenotype: PMID 19375967]
10. gene expression
   occurs in: growth plate cartilage chondrocyte [PMID 19375967]
11. activity of Lif [mutant phenotype: PMID 19375967]
   is causally upstream of or within bone development [mutant phenotype: PMID 19375967]
12. activity of Lifr [mutant phenotype: PMID 19375967]
   is causally upstream of or within bone development [mutant phenotype: PMID 19375967]

Gene products: Gusb, Lif, Lifr